Relations of Homo sapiens ELOA2 in Comparative Toxicogenomics Database, through Pathway Commons
Gene-to-gene relations here were derived automatically, often by joining two papers through a shared chemical. They need not mean that one gene acts on the other.

ELOA2 is affected by CGP 52608 [PMID 28238834]; aflatoxin B1 [PMID 27153756]; aristolochic acid A [PMID 33212167]; benzo[a]pyrene [PMID 27901495]; cadmium atom [PMID 24376830]; fonofos [PMID 22847954]; parathion [PMID 22847954]; rotenone [PMID 29955902]; terbufos [PMID 22847954]; valproic acid [PMID 29154799].
ELOA2 is in a complex with RORA.